iEcHS_1320: Biomass and maintenance functions
Organism: Escherichia coli HS
4 reactions and 1 gene.

1. E. coli biomass objective function (iJO1366) - WT - with 53.95 GAM estimate (BIOMASS_Ec_iJO1366_WT_53p95M)
   0.000223 10-Formyltetrahydrofolate [cytosol] + 0.000223 2-Demethylmenaquinol 8 [cytosol] + 2.5e-05 [2Fe-2S] iron-sulfur cluster [cytosol] + 0.000248 [4Fe-4S] iron-sulfur cluster [cytosol] + 0.000223 5-Methyltetrahydrofolate [cytosol] + 0.000279 Acetyl-CoA [cytosol] + 0.000223 Adenosylcobalamin [cytosol] + 0.499149 L-Alanine [cytosol] + 0.000223 S-Adenosyl-L-methionine [cytosol] + 0.28742 L-Arginine [cytosol] + 0.234232 L-Asparagine [cytosol] + 0.234232 L-Aspartate [cytosol] + 54.12 ATP [cytosol] + 0.000116 Bis-molybdopterin guanine dinucleotide [cytosol] + 2e-06 Biotin [cytosol] + 0.004952 Calcium [cytosol] + 0.000223 Chorismate [cytosol] + 0.004952 Chloride [cytosol] + 0.002944 Cardiolipin (tetrahexadecanoyl, n-C16:0) [periplasm] + 0.00229 Cardiolipin (tetrahexadec-9-enoyl, n-C16:1) [periplasm] + 0.00118 Cardiolipin (tetraoctadec-11-enoyl, n-C18:1) [periplasm] + 0.000168 CoA [cytosol] + 2.4e-05 Co2+ [cytosol] + 0.008151 Core oligosaccharide lipid A [extracellular space] + 0.129799 CTP [cytosol] + 0.000674 Copper [cytosol] + 0.088988 L-Cysteine [cytosol] + 0.024805 DATP [cytosol] + 0.025612 DCTP [cytosol] + 0.025612 DGTP [cytosol] + 0.024805 DTTP [cytosol] + 0.000223 Enterochelin [cytosol] + 0.000223 FAD [cytosol] + 0.006388 Fe2+ [cytosol] + 0.007428 Iron (Fe3+) [cytosol] + 0.255712 L-Glutamine [cytosol] + 0.255712 L-Glutamate [cytosol] + 0.595297 Glycine [cytosol] + 0.154187 Glycogen [cytosol] + 0.000223 Reduced glutathione [cytosol] + 0.209121 GTP [cytosol] + 48.7529 H2O [cytosol] + 0.000223 Heme O [cytosol] + 0.092056 L-Histidine [cytosol] + 0.282306 L-Isoleucine [cytosol] + 0.18569 Potassium [cytosol] + 0.437778 L-Leucine [cytosol] + 3e-06 Lipoate (protein bound) [cytosol] + 0.333448 L-Lysine [cytosol] + 3.1e-05 Malonyl CoA [cytosol] + 0.149336 L-Methionine [cytosol] + 0.008253 Magnesium [cytosol] + 0.000223 5,10-Methylenetetrahydrofolate [cytosol] + 0.000658 Manganese [cytosol] + 7e-06 Molybdate [cytosol] + 7e-06 Molybdopterin cytosine dinucleotide [cytosol] + 7e-06 Molybdopterin guanine dinucleotide [cytosol] + 0.000223 Menaquinol 8 [cytosol] + 0.001345 Two linked disacharide tripeptide murein units (uncrosslinked, middle of chain) [periplasm] + 0.000605 Two disacharide linked murein units, tripeptide crosslinked tetrapeptide (A2pm->D-ala) (middle of chain) [periplasm] + 0.005381 Two linked disacharide tetrapeptide murein units (uncrosslinked, middle of chain) [periplasm] + 0.005448 Two disacharide linked murein units, tetrapeptide corsslinked tetrapeptide (A2pm->D-ala) (middle of chain) [periplasm] + 0.000673 Three disacharide linked murein units (tetrapeptide crosslinked tetrapeptide (A2pm->D-ala) & tetrapeptide corsslinked tetrapeptide (A2pm->D-ala)) (middle of chain) [periplasm] + 0.001787 NAD+ [cytosol] + 4.5e-05 NADH [cytosol] + 0.000112 NADP+ [cytosol] + 0.000335 NADPH [cytosol] + 0.012379 Ammonium [cytosol] + 0.000307 Nickel [cytosol] + 0.012366 Phosphatidylethanolamine (dihexadecanoyl, n-C16:0) [cytosol] + 0.031798 Phosphatidylethanolamine (dihexadecanoyl, n-C16:0) [periplasm] + 0.009618 Phosphatidylethanolamine (dihexadec-9enoyl, n-C16:1) [cytosol] + 0.024732 Phosphatidylethanolamine (dihexadec-9enoyl, n-C16:1) [periplasm] + 0.004957 Phosphatidylethanolamine (dioctadec-11-enoyl, n-C18:1) [cytosol] + 0.012747 Phosphatidylethanolamine (dioctadec-11-enoyl, n-C18:1) [periplasm] + 0.005707 Phosphatidylglycerol (dihexadecanoyl, n-C16:0) [cytosol] + 0.004892 Phosphatidylglycerol (dihexadecanoyl, n-C16:0) [periplasm] + 0.004439 Phosphatidylglycerol (dihexadec-9-enoyl, n-C16:1) [cytosol] + 0.003805 Phosphatidylglycerol (dihexadec-9-enoyl, n-C16:1) [periplasm] + 0.002288 Phosphatidylglycerol (dioctadec-11-enoyl, n-C18:1) [cytosol] + 0.001961 Phosphatidylglycerol (dioctadec-11-enoyl, n-C18:1) [periplasm] + 0.180021 L-Phenylalanine [cytosol] + 0.000223 Protoheme [cytosol] + 0.214798 L-Proline [cytosol] + 0.03327 Putrescine [cytosol] + 0.000223 Pyridoxal 5'-phosphate [cytosol] + 0.000223 Ubiquinol-8 [cytosol] + 0.000223 Riboflavin [cytosol] + 0.209684 L-Serine [cytosol] + 0.000223 Siroheme [cytosol] + 0.004126 Sulfate [cytosol] + 0.006744 Spermidine [cytosol] + 9.8e-05 Succinyl-CoA [cytosol] + 0.000223 5,6,7,8-Tetrahydrofolate [cytosol] + 0.000223 Thiamine diphosphate [cytosol] + 0.246506 L-Threonine [cytosol] + 0.055234 L-Tryptophan [cytosol] + 0.133993 L-Tyrosine [cytosol] + 5.5e-05 Undecaprenyl diphosphate [cytosol] + 0.140101 UTP [cytosol] + 0.411184 L-Valine [cytosol] + 0.000324 Zinc [cytosol] => 53.95 ADP [cytosol] + 53.95 H+ [cytosol] + 53.9459 Phosphate [cytosol] + 0.749831 Diphosphate [cytosol]

2. E. coli biomass objective function (iJO1366) - core - with 53.95 GAM estimate (BIOMASS_Ec_iJO1366_core_53p95M)
   0.000223 10-Formyltetrahydrofolate [cytosol] + 2.6e-05 [2Fe-2S] iron-sulfur cluster [cytosol] + 0.000223 2-Octaprenyl-6-hydroxyphenol [cytosol] + 0.00026 [4Fe-4S] iron-sulfur cluster [cytosol] + 0.513689 L-Alanine [cytosol] + 0.000223 S-Adenosyl-L-methionine [cytosol] + 0.295792 L-Arginine [cytosol] + 0.241055 L-Asparagine [cytosol] + 0.241055 L-Aspartate [cytosol] + 54.1248 ATP [cytosol] + 0.000122 Bis-molybdopterin guanine dinucleotide [cytosol] + 2e-06 Biotin [cytosol] + 0.005205 Calcium [cytosol] + 0.005205 Chloride [cytosol] + 0.000576 CoA [cytosol] + 2.5e-05 Co2+ [cytosol] + 0.133508 CTP [cytosol] + 0.000709 Copper [cytosol] + 0.09158 L-Cysteine [cytosol] + 0.026166 DATP [cytosol] + 0.027017 DCTP [cytosol] + 0.027017 DGTP [cytosol] + 0.026166 DTTP [cytosol] + 0.000223 FAD [cytosol] + 0.006715 Fe2+ [cytosol] + 0.007808 Iron (Fe3+) [cytosol] + 0.26316 L-Glutamine [cytosol] + 0.26316 L-Glutamate [cytosol] + 0.612638 Glycine [cytosol] + 0.215096 GTP [cytosol] + 48.6015 H2O [cytosol] + 0.094738 L-Histidine [cytosol] + 0.290529 L-Isoleucine [cytosol] + 0.195193 Potassium [cytosol] + 0.019456 KDO(2)-lipid IV(A) [extracellular space] + 0.450531 L-Leucine [cytosol] + 0.343161 L-Lysine [cytosol] + 0.153686 L-Methionine [cytosol] + 0.008675 Magnesium [cytosol] + 0.000223 5,10-Methylenetetrahydrofolate [cytosol] + 0.000691 Manganese [cytosol] + 7e-06 Molybdate [cytosol] + 0.013894 Two disacharide linked murein units, pentapeptide crosslinked tetrapeptide (A2pm->D-ala) (middle of chain) [periplasm] + 0.001831 NAD+ [cytosol] + 0.000447 NADP+ [cytosol] + 0.013013 Ammonium [cytosol] + 0.000323 Nickel [cytosol] + 0.017868 Phosphatidylethanolamine (dihexadecanoyl, n-C16:0) [cytosol] + 0.045946 Phosphatidylethanolamine (dihexadecanoyl, n-C16:0) [periplasm] + 0.054154 Phosphatidylethanolamine (dihexadec-9enoyl, n-C16:1) [cytosol] + 0.02106 Phosphatidylethanolamine (dihexadec-9enoyl, n-C16:1) [periplasm] + 0.185265 L-Phenylalanine [cytosol] + 0.000223 Protoheme [cytosol] + 0.221055 L-Proline [cytosol] + 0.000223 Pyridoxal 5'-phosphate [cytosol] + 0.000223 Riboflavin [cytosol] + 0.215792 L-Serine [cytosol] + 0.000223 Siroheme [cytosol] + 0.004338 Sulfate [cytosol] + 0.000223 5,6,7,8-Tetrahydrofolate [cytosol] + 0.000223 Thiamine diphosphate [cytosol] + 0.253687 L-Threonine [cytosol] + 0.056843 L-Tryptophan [cytosol] + 0.137896 L-Tyrosine [cytosol] + 5.5e-05 Undecaprenyl diphosphate [cytosol] + 0.144104 UTP [cytosol] + 0.423162 L-Valine [cytosol] + 0.000341 Zinc [cytosol] => 53.95 ADP [cytosol] + 53.95 H+ [cytosol] + 53.9457 Phosphate [cytosol] + 0.773903 Diphosphate [cytosol]

3. ATP maintenance requirement (ATPM), EC 3.6.1.5, 3.6.3.34, 3.6.3.20, 3.6.3.53, 3.6.3.8, 3.6.3.32, 3.6.4.12, 3.6.3.48, 3.6.3.40, 3.6.3.9, 3.6.3.23, 3.6.3.22, 3.6.3.54, 3.6.3.1, 3.6.1.8, 3.6.3.29, 3.6.3.17, 3.6.3.50, 3.6.3.39, 3.6.3.19, 3.6.3.4, 3.6.3.35, 3.6.3.16, 3.6.4.4, 3.6.3.37, 3.6.4.8, 3.6.3.31, 3.6.3.6, 3.6.4.5, 3.6.3.52, 3.6.3.2, 3.6.3.14, 3.6.3.51, 3.6.3.25, 3.6.3.38, 3.6.3.33, 3.6.3.43, 3.6.4.10, 3.6.4.13, 3.6.3.3, 3.6.3.10, 3.6.3.24, 3.6.3.44, 3.6.3.15, 3.6.3.5, 3.6.1.3, 3.6.1.15, 3.6.4.2, 3.6.4.3, 3.6.3.42, 3.6.3.11, 3.6.3.28, 3.6.3.30, 3.6.4.1, 3.6.4.11, 3.6.3.47, 3.6.4.6, 3.6.3.36, 3.6.3.21, 3.6.3.12, 3.6.3.18, 3.6.3.26, 3.6.3.27, 3.6.3.7, 3.6.4.9, 3.6.4.7, 3.6.3.46, 3.6.3.41, 3.6.3.49
   ATP + H2O => ADP + H+ + Phosphate  (cytosol)

4. Nucleoside-triphosphatase (ATP) (NTP1), EC 3.6.1.5, 3.6.3.34, 3.6.3.20, 3.6.3.53, 3.6.3.8, 3.6.3.32, 3.6.4.12, 3.6.3.48, 3.6.3.40, 3.6.3.9, 3.6.3.23, 3.6.3.22, 3.6.3.54, 3.6.3.1, 3.6.1.8, 3.6.3.29, 3.6.3.17, 3.6.3.50, 3.6.3.39, 3.6.3.19, 3.6.3.4, 3.6.3.35, 3.6.3.16, 3.6.4.4, 3.6.3.37, 3.6.4.8, 3.6.3.31, 3.6.3.6, 3.6.4.5, 3.6.3.52, 3.6.3.2, 3.6.3.14, 3.6.3.51, 3.6.3.25, 3.6.3.38, 3.6.3.33, 3.6.3.43, 3.6.4.10, 3.6.4.13, 3.6.3.3, 3.6.3.10, 3.6.3.24, 3.6.3.44, 3.6.3.15, 3.6.3.5, 3.6.1.3, 3.6.1.15, 3.6.4.2, 3.6.4.3, 3.6.3.42, 3.6.3.11, 3.6.3.28, 3.6.3.30, 3.6.4.1, 3.6.4.11, 3.6.3.47, 3.6.4.6, 3.6.3.36, 3.6.3.21, 3.6.3.12, 3.6.3.18, 3.6.3.26, 3.6.3.27, 3.6.3.7, 3.6.4.9, 3.6.4.7, 3.6.3.46, 3.6.3.41, 3.6.3.49
   ATP + H2O => ADP + H+ + Phosphate  (cytosol)
   Genes: rsgA [EcHS_A4404]